methamidophos
Bos taurus, Comparative Toxicogenomics Database, MeSH C014655

Methamidophos results in decreased activity of protein:
- ACHE (PMID 15522598)
- CA2 (PMID 22561108)

Methamidophos analog results in decreased activity of protein:
- ACHE (PMID 17032020)
